Relations of Homo sapiens KALRN in PhosphoSitePlus, through Pathway Commons

KALRN has its phosphorylation controlled by MAPKAPK5 [PMID 22508986].
KALRN has its state changed by MAPKAPK5 [PMID 22508986].